CIT: pathway-derived functional interactions
Reactome functional interaction network. Organism: Homo sapiens.

CIT acts on [activation] MYL2.
CIT acts on [catalysis] MYH10, MYH11, MYH14, MYH9, MYL12B, MYL6, MYL9.
CIT inhibits (-) [inhibition, same complex, shared input] RAC1, RHOB, RHOC.
CIT inhibits (-) and is acted on by [activation, inhibition, same complex, shared input] RHOA.
CIT is functionally linked, without direction, to [same complex, same reaction, shared input] CDKN1B.
CIT is functionally linked, without direction, to [same complex, shared input] DLG4, KIF14, PRC1.
CIT is inhibited by (-) [inhibition] PPP1CB, PPP1R12A, PPP1R12B.